Curated chemical-gene interactions, Comparative Toxicogenomics Database
Organism: Mus musculus

The compound results in increased expression of protein:
- Cdkn1a (PMID 22028818)

The compound results in decreased geranoylation of protein:
- Rap1a (PMID 18230616)

Compound: P61A6 compound (MeSH C585533)
